Data on one enzyme class from the literature (BRENDA) (part 5 of 10)

Enzyme: EC 2.7.11.13: protein kinase C.
Names used in Homo sapiens: PKC [Kemp 1991, Meyer 2005, Violin 2003, Uchino 2004, Becker 2004, Nozawa 2004, Spitaler 2004, Kamimura 2004, Budas 2007, Grodsky 2006, Abeyweera 2007, Los 2007, Abeywickrama 2006, Li 2006, Chwae 2007, Alvarez-Arias 2007, Sampson 2006, Cerda 2006, Kocanova 2006, Caunt 2008, Chahine 2008, Peng 2010, Conner 2010, Deyev 2010, Freitas 2010]; PKC [Martin 2010, Oyesanya 2010, Bruns 2010]; PKD2 [Sturany 2001]; protein kinase C, D2 type [Sturany 2001, Zhang 2000]; protein kinase D2 [Sturany 2001]; PKCnu [Hayashi 1999]; protein kinase C, nu type [Hayashi 1999]; protein kinase C, gamma type [Coussens 1986, Dryja 1999, Al-Maghtheh 1998, Kochs 1993]; PKC-zeta [Kochs 1993, Lee 2011]; protein kinase C, zeta type [Kochs 1993, Barbee 1993]; protein kinase C, beta type [Loftus 1999, Mahajna 1995, Obeid 1992, Kubo 1987a, Kubo 1987b, Coussens 1987]; protein kinase C, alpha type [McSwine-Kennick 1991, Finkenzeller 1990]; protein kinase C alpha [Finkenzeller 1990, Meng 2016, Meng 2019a, Meng 2019b]; protein kinase C, eta type [Palmer 1994, Bacher 1992, Bacher 1991]; protein kinase C-like 1 [Palmer 1994, Palmer 1995, Mukai 1994]; protein kinase C-like 2 [Palmer 1994, Palmer 1995]; PKC-L [Bacher 1991]; protein kinase C, iota type [Mazzarella 1995, Selbie 1993]; PKC iota [Selbie 1993]; protein kinase C, epsilon type [Basta 1992]; protein kinase C-epsilon [Basta 1992]; protein kinase C, theta type [Chang 1993, Baier 1993]; PKC-delta [Nomoto 1997]; protein kinase C, delta type [Nomoto 1997, Aris 1993]; protein kinase C, mu type [Johannes 1994]; PKCalpha [Bain 2003, Chen 2004, Ranganathan 2004, Jokinen 2010, Cai 2010, Toita 2012, Pavarotti 2012, Meng 2016, Ninsontia 2017, Meng 2019a, Meng 2019b, Lee 2017]; PKCdelta [Crosby 2003, Liu 2012, Holmgren 2016]; protein kinase C delta [Crosby 2003, Holmgren 2016]; protein kinase Calpha [Chen 2004, Ranganathan 2004, Jokinen 2010, Cai 2010, Lee 2017]; PKC-alpha/beta (isozyme) [Baskar 2008]; PKC-betaII (isozyme) [Baskar 2008]; PKC-zeta (isozyme) [Baskar 2008]; protein kinase C [Oh 2008]; PKCalpha (isozyme) [Alfa Cisse 2008, Kang 2008]; PKCdelta (isozyme) [Alfa Cisse 2008, Kang 2008]; PKCepsilon (isozyme) [Alfa Cisse 2008, Kang 2008]; PKCzeta (isozyme) [Alfa Cisse 2008, Kang 2008]; PKCbeta1 (isozyme) [Kang 2008]; PKCbeta2 (isozyme) [Kang 2008]; PKCeta (isozyme) [Kang 2008]; PKCgamma (isozyme) [Kang 2008]; PKCiota/lambda (isozyme) [Kang 2008]; PKCtheta (isozyme) [Kang 2008]; PKCeta [Raveh-Amit 2011, Pavarotti 2012]; PKCepsilon [Dumont 2012, Pavarotti 2012]
Names used in Homo sapiens: PKC beta-II [Vijayakumar 2012]; PKCbetaII [Pavarotti 2012]; PKC beta II [Li 2011]; PKC alpha [van Eis 2011]; PKC beta1 [van Eis 2011]; PKC delta [van Eis 2011]; PKC epsilon [van Eis 2011]; PKC eta [van Eis 2011]; PKC theta [van Eis 2011]; aPKCzeta [Titchenell 2013]; PKCtheta [Lopez-Sanchez 2013, Katoh 2017]; PKCalpha (isoform) [Van Wandelen 2013, Lee 2016, Pavlovic 2014, Sommese 2016]; PKCtheta (isoform) [Van Wandelen 2013, Lee 2016]; PKCzeta (isoform) [Van Wandelen 2013]; PKCbeta (isoform) [Lee 2016]; PKCgamma (isoform) [Lee 2016]; PKCbeta1 (isoform) [Pavlovic 2014]; PKCbetaII (isoform) [Pavlovic 2014]; protein kinase C-alpha [Ninsontia 2017]; protein kinase C theta [Katoh 2017]

References:
[Kemp 1991] Kemp, B.E.; Pearson, R.B.; House, M. Pseudosubstrate-based peptide inhibitors (1991), Methods Enzymol., 201, 287-304.
[Sturany 2001] Sturany, S.; Van Lint, J.; Muller, F.; Wilda, M.; Hameister, H.; Hocker, M.; Brey, A.; Gern, U.; Vandenheede, J.; Gress, T.; Adler, G.; Seufferlein, T. Molecular cloning and characterization of the human protein kinase D2. A novel member of the protein kinase D family of serine threonine kinases (2001), J. Biol. Chem., 276, 3310-3318.
[Zhang 2000] Zhang, Q.H.; Ye, M.; Wu, X.Y.; et al. Cloning and functional analysis of cDNAs with open reading frames for 300 previously undefined genes expressed in CD34+ hematopoietic stem/progenitor cells (2000), Genome Res., 10, 1546-1560.
[Hayashi 1999] Hayashi, A.; Seki, N.; Hattori, A.; Kozuma, S.; Saito, T. PKCnu, a new member of the protein kinase C family, composes a fourth subfamily with PKCmu (1999), Biochim. Biophys. Acta, 1450, 99-106.
[Coussens 1986] Coussens, L.; Parker, P.J.; Rhee, L.; Yang-Feng, T.L.; Chen, E.; Waterfield, M.D.; Francke, U.; Ullrich, A. Multiple, distinct forms of bovine and human protein kinase C suggest diversity in cellular signaling pathways (1986), Science, 233, 859-866.
[Dryja 1999] Dryja, T.P.; McEvoy, J.; McGee, T.L.; Berson, E.L. No mutations in the coding region of the PRKCG gene in three families with retinitis pigmentosa linked to the RP11 locus on chromosome 19q (1999), Am. J. Hum. Genet., 65, 926-928.
[Al-Maghtheh 1998] Al-Maghtheh, M.; Vithana, E.N.; Inglehearn, C.F.; Moore, T.; Bird, A.C.; Bhattacharya, S.S. Segregation of a PRKCG mutation in two RP11 families (1998), Am. J. Hum. Genet., 62, 1248-1252.
[Kochs 1993] Kochs, G.; Hummel, R.; Meyer, D.; Hug, H.; Marme, D.; Sarre, T.F. Activation and substrate specificity of the human protein kinase C alpha and zeta isoenzymes (1993), Eur. J. Biochem., 216, 597-606.
[Loftus 1999] Loftus, B.J.; Kim, U.J.; Sneddon, V.P.; Kalush, F.; Brandon, R.; Fuhrmann, J.; Mason, T.; Crosby, M.L.; Barnstead, M.; Cronin, L.; Deslattes Mays, A.; Cao, Y.; Xu, R.X.; Kang, H.L.; Mitchell, S.; Eichler, E.E.; Harris, P.C.; Venter, J.C.; Adams, M.D. Genome duplications and other features in 12 Mb of DNA sequence from human chromosome 16p and 16q (1999), Genomics, 60, 295-308.
[Mahajna 1995] Mahajna, J.; King, P.; Parker, P.; Haley, J. Autoregulation of cloned human protein kinase C beta and gamma gene promoters in U937 cells (1995), DNA Cell Biol., 14, 213-222.
[Obeid 1992] Obeid, L.M.; Blobe, G.C.; Karolak, L.A.; Hannun, Y.A. Cloning and characterization of the major promoter of the human protein kinase C beta gene. Regulation by phorbol esters (1992), J. Biol. Chem., 267, 20804-20810.
[Kubo 1987a] Kubo, K.; Ohno, S.; Suzuki, K. Nucleotide sequence of the 3' portion of a human gene for protein kinase C beta I/beta II (1987), Nucleic Acids Res., 15, 7179-7180.
[Kubo 1987b] Kubo, K.; Ohno, S.; Suzuki, K. Primary structures of human protein kinase C beta I and beta II differ only in their C-terminal sequences (1987), FEBS Lett., 223, 138-142.
[Coussens 1987] Coussens, L.; Rhee, L.; Parker, P.J.; Ullrich, A. Alternative splicing increases the diversity of the human protein kinase C family (1987), DNA, 6, 389-394.
[McSwine-Kennick 1991] McSwine-Kennick, R.L.; McKeegan, E.M.; Johnson, M.D.; Morin, M.J. Phorbol diester-induced alterations in the expression of protein kinase C isozymes and their mRNAs. Analysis in wild-type and phorbol diester-resistant HL-60 cell clones (1991), J. Biol. Chem., 266, 15135-15143.
[Finkenzeller 1990] Finkenzeller, G.; Marme, D.; Hug, H. Sequence of human protein kinase C alpha (1990), Nucleic Acids Res., 18, 2183.
[Palmer 1994] Palmer, R.H.; Ridden, J.; Parker, P.J. Identification of multiple, novel, protein kinase C-related gene products (1994), FEBS Lett., 356, 5-8.
[Bacher 1992] Bacher, N.; Zisman, Y.; Berent, E.; Livneh, E. Isolation and characterization of PKC-L, a new member of the protein kinase C-related gene family specifically expressed in lung, skin, and heart (1992), Mol. Cell. Biol., 12, 1404.
[Bacher 1991] Bacher, N.; Zisman, Y.; Berent, E.; Livneh, E. Isolation and characterization of PKC-L, a new member of the protein kinase C-related gene family specifically expressed in lung, skin, and heart (1991), Mol. Cell. Biol., 11, 126-133.
[Mazzarella 1995] Mazzarella, R.; Ciccodicola, A.; Esposito, T.; Arcucci, A.; Migliaccio, C.; Jones, C.; Schlessinger, D.; D'Urso, M.; D'Esposito, M. Human protein kinase C iota gene (PRKCI) is closely linked to the BTK gene in Xq21.3 (1995), Genomics, 26, 629-631.
[Selbie 1993] Selbie, L.A.; Schmitz-Peiffer, C.; Sheng, Y.; Biden, T.J. Molecular cloning and characterization of PKC iota, an atypical isoform of protein kinase C derived from insulin-secreting cells (1993), J. Biol. Chem., 268, 24296-24302.
[Basta 1992] Basta, P.; Strickland, M.B.; Holmes, W.; Loomis, C.R.; Ballas, L.M.; Burns, D.J. Sequence and expression of human protein kinase C-epsilon (1992), Biochim. Biophys. Acta, 1132, 154-160.
[Chang 1993] Chang, J.D.; Xu, Y.; Raychowdhury, M.K.; Ware, J.A. Molecular cloning and expression of a cDNA encoding a novel isoenzyme of protein kinase C (nPKC). A new member of the nPKC family expressed in skeletal muscle, megakaryoblastic cells, and platelets (1993), J. Biol. Chem., 268, 14208-14214.
[Baier 1993] Baier, G.; Telford, D.; Giampa, L.; Coggeshall, K.M.; Baier-Bitterlich, G.; Isakov, N.; Altman, A. Molecular cloning and characterization of PKC theta, a novel member of the protein kinase C (PKC) gene family expressed predominantly in hematopoietic cells (1993), J. Biol. Chem., 268, 4997-5004.
[Barbee 1993] Barbee, J.L.; Deutscher, S.L.; Loomis, C.R.; Burns, D.J. The cDNA sequence encoding human protein kinase C-zeta (1993), Gene, 132, 305-306.
[Nomoto 1997] Nomoto, S.; Watanabe, Y.; Ninomiya-Tsuji, J.; Yang, L.X.; Nagai, Y.; Kiuchi, K.; Hagiwara, M.; Hidaka, H.; Matsumoto, K.; Irie, K. Functional analyses of mammalian protein kinase C isozymes in budding yeast and mammalian fibroblasts (1997), Genes Cells, 2, 601-614.
[Aris 1993] Aris, J.P.; Basta, P.V.; Holmes, W.D.; Ballas, L.M.; Moomaw, C.; Rankl, N.B.; Blobel, G.; Loomis, C.R.; Burns, D.J. Molecular and biochemical characterization of a recombinant human PKC-delta family member (1993), Biochim. Biophys. Acta, 1174, 171-181.
[Johannes 1994] Johannes, F.J.; Prestle, J.; Eis, S.; Oberhagemann, P.; Pfizenmaier, K. PKCu is a novel, atypical member of the protein kinase C family (1994), J. Biol. Chem., 269, 6140-6148.
[Palmer 1995] Palmer, R.H.; Ridden, J.; Parker, P.J. Cloning and expression patterns of two members of a novel protein-kinase-C-related kinase family (1995), Eur. J. Biochem., 227, 344-351.
[Mukai 1994] Mukai, H.; Ono, Y. A novel protein kinase with leucine zipper-like sequences: its catalytic domain is highly homologous to that of protein kinase C (1994), Biochem. Biophys. Res. Commun., 199, 897-904.
[Meyer 2005] Meyer, M.C.; Kell, P.J.; Creer, M.H.; McHowat, J. Calcium-independent phospholipase A2 is regulated by a novel protein kinase C in human coronary artery endothelial cells (2005), Am. J. Physiol., 288, C475-482.
[Bain 2003] Bain, J.; McLauchlan, H.; Elliott, M.; Cohen, P. The specificities of protein kinase inhibitors: an update (2003), Biochem. J., 371, 199-204.
[Violin 2003] Violin, J.D.; Newton, A.C. Pathway illuminated: visualizing protein kinase C signaling (2003), IUBMB Life, 55, 653-660.
[Crosby 2003] Crosby, D.; Poole, A.W. Physical and functional interaction between protein kinase C delta and Fyn tyrosine kinase in human platelets (2003), J. Biol. Chem., 278, 24533-24541.
[Chen 2004] Chen, J.S.; Exton, J.H. Regulation of phospholipase D2 activity by protein kinase Calpha (2004), J. Biol. Chem., 279, 22076-22083.
[Uchino 2004] Uchino, M.; Sakai, N.; Kashiwagi, K.; Shirai, Y.; Shinohara, Y.; Hirose, K.; Iino, M.; Yamamura, T.; Saito, N. Isoform-specific phosphorylation of metabotropic glutamate receptor 5 by protein kinase C (PKC) blocks Ca2+ oscillation and oscillatory translocation of Ca2+-dependent PKC (2004), J. Biol. Chem., 279, 2254-2261.
[Becker 2004] Becker, K.P.; Hannun, Y.A. Isoenzyme-specific translocation of protein kinase C (PKC)betaII and not PKCbetaI to a juxtanuclear subset of recycling endosomes: involvement of phospholipase D (2004), J. Biol. Chem., 279, 28251-28256.
[Ranganathan 2004] Ranganathan, S.; Liu, C.X.; Migliorini, M.M.; Von Arnim, C.A.; Peltan, I.D.; Mikhailenko, I.; Hyman, B.T.; Strickland, D.K. Serine and threonine phosphorylation of the low density lipoprotein receptor-related protein by protein kinase Calpha regulates endocytosis and association with adaptor molecules (2004), J. Biol. Chem., 279, 40536-40544.
[Nozawa 2004] Nozawa, Y.; Nishihara, K.; Akizawa, Y.; Orimoto, N.; Nakano, M.; Uji, T.; Ajioka, H.; Kanda, A.; Matsuura, N.; Kiniwa, M. Protein kinase C activation by Helicobacter pylori in human gastric epithelial cells limits interleukin-8 production through suppression of extracellular signal-regulated kinase (2004), J. Pharmacol. Sci., 94, 233-239.
[Spitaler 2004] Spitaler, M.; Cantrell, D.A. Protein kinase C and beyond (2004), Nat. Immunol., 5, 785-790.
[Kamimura 2004] Kamimura, K.; Hojo, H.; Abe, M. Characterization of expression of protein kinase C isozymes in human B-cell lymphoma: Relationship between its expression and prognosis (2004), Pathol. Int., 54, 224-230.
[Budas 2007] Budas, G.R.; Koyanagi, T.; Churchill, E.N.; Mochly-Rosen, D. Competitive inhibitors and allosteric activators of protein kinase C isoenzymes: a personal account and progress report on transferring academic discoveries to the clinic (2007), Biochem. Soc. Trans., 35, 1021-1026.
[Grodsky 2006] Grodsky, N.; Li, Y.; Bouzida, D.; Love, R.; Jensen, J.; Nodes, B.; Nonomiya, J.; Grant, S. Structure of the catalytic domain of human protein kinase C beta II complexed with a bisindolylmaleimide inhibitor (2006), Biochemistry, 45, 13970-13981.
[Abeyweera 2007] Abeyweera, T.P.; Rotenberg, S.A. Design and characterization of a traceable protein kinase Calpha (2007), Biochemistry, 46, 2364-2370.
[Los 2007] Los, A.P.; de Widt, J.; Topham, M.K.; van Blitterswijk, W.J.; Divecha, N. Protein kinase C inhibits binding of diacylglycerol kinase-zeta to the retinoblastoma protein (2007), Biochim. Biophys. Acta, 1773, 352-357.
[Abeywickrama 2006] Abeywickrama, C.; Rotenberg, S.A.; Baker, A.D. Inhibition of protein kinase C by dequalinium analogues: structure-activity studies on head group variations (2006), Bioorg. Med. Chem., 14, 7796-7803.
[Li 2006] Li, J.; Qu, Y.; Zu, P.; Han, S.; Gao, G.; Xu, Q.; Fang, L. Increased isoform-specific membrane translocation of conventional and novel protein kinase C in human neuroblastoma SH-SY5Y cells following prolonged hypoxia (2006), Brain Res., 1093, 25-32.
[Chwae 2007] Chwae, Y.J.; Lee, J.M.; Kim, E.J.; Lee, S.T.; Soh, J.W.; Kim, J. Activation-induced upregulation of inhibitory killer Ig-like receptors is regulated by protein kinase C (2007), Immunol. Cell Biol., 85, 220-228.
[Alvarez-Arias 2007] Alvarez-Arias, D.A.; Campbell, K.S. Protein kinase C regulates expression and function of inhibitory killer cell Ig-like receptors in NK cells (2007), J. Immunol., 179, 5281-5290.
[Sampson 2006] Sampson, S.R.; Cooper, D.R. Specific protein kinase C isoforms as transducers and modulators of insulin signaling (2006), Mol. Genet. Metab., 89, 32-47.
[Cerda 2006] Cerda, S.R.; Mustafi, R.; Little, H.; Cohen, G.; Khare, S.; Moore, C.; Majumder, P.; Bissonnette, M. Protein kinase C delta inhibits Caco-2 cell proliferation by selective changes in cell cycle and cell death regulators (2006), Oncogene, 25, 3123-3138.
[Kocanova 2006] Kocanova, S.; Hornakova, T.; Hritz, J.; Jancura, D.; Chorvat, D.; Mateasik, A.; Ulicny, J.; Refregiers, M.; Maurizot, J.C.; Miskovsky, P. Characterization of the interaction of hypericin with protein kinase C in U-87 MG human glioma cells (2006), Photochem. Photobiol., 82, 720-728.
[Baskar 2008] Baskar, R.; Balajee, A.S.; Geard, C.R.; Hande, M.P. Isoform-specific activation of protein kinase C in irradiated human fibroblasts and their bystander cells (2008), Int. J. Biochem. Cell Biol., 40, 125-134.
[Caunt 2008] Caunt, C.J.; Rivers, C.A.; Conway-Campbell, B.L.; Norman, M.R.; McArdle, C.A. Epidermal growth factor receptor and protein kinase C signaling to ERK2: Spatiotemporal regulation of ERK2 by dual specificity phosphatases (2008), J. Biol. Chem., 283, 6241-6252.
[Oh 2008] Oh, Y.; Herbst, R.S.; Burris, H.; Cleverly, A.; Musib, L.; Lahn, M.; Bepler, G. Enzastaurin, an oral serine/threonine kinase inhibitor, as second- or third-line therapy of non-small-cell lung cancer (2008), J. Clin. Oncol., 26, 1135-1141.
[Alfa Cisse 2008] Alfa Cisse, M.; Louis, K.; Braun, U.; Mari, B.; Leitges, M.; Slack, B.E.; Fisher, A.; Auberger, P.; Checler, F.; Vincent, B. Isoform-specific contribution of protein kinase C to prion processing (2008), Mol. Cell. Neurosci., 39, 400-410.
[Chahine 2008] Chahine, M.; Qu, Y.; Mancarella, S.; Boutjdir, M. Protein kinase C activation inhibits alpha1D L-type Ca channel: a single-channel analysis (2008), Pflugers Arch., 455, 913-919.
[Kang 2008] Kang, J.H.; Asai, D.; Yamada, S.; Toita, R.; Oishi, J.; Mori, T.; Niidome, T.; Katayama, Y. A short peptide is a protein kinase C (PKC) alpha-specific substrate (2008), Proteomics, 8, 2006-2011.
[Peng 2010] Peng, H.; Lewandrowski, U.; Mueller, B.; Sickmann, A.; Walz, G.; Wegierski, T. Identification of a protein kinase C-dependent phosphorylation site involved in sensitization of TRPV4 channel (2010), Biochem. Biophys. Res. Commun., 391, 1721-1725.
[Conner 2010] Conner, M.T.; Conner, A.C.; Brown, J.E.; Bill, R.M. Membrane trafficking of aquaporin 1 is mediated by protein kinase C via microtubules and regulated by tonicity (2010), Biochemistry, 49, 821-823.
[Deyev 2010] Deyev, I.E.; Petrenko, A.G. Regulation of CIRL-1 proteolysis and trafficking (2010), Biochimie, 92, 418-422.
[Freitas 2010] Freitas, M.; Porto, G.; Lima, J.L.; Fernandes, E. Zinc activates neutrophils oxidative burst (2010), Biometals, 23, 31-41.
[Jokinen 2010] Jokinen, J.; White, D.J.; Salmela, M.; Huhtala, M.; Kaepylae, J.; Sipilae, K.; Puranen, J.S.; Nissinen, L.; Kankaanpaeae, P.; Marjomaeki, V.; Hyypiae, T.; Johnson, M.S.; Heino, J. Molecular mechanism of alpha2beta1 integrin interaction with human echovirus 1 (2010), EMBO J., 29, 196-208.
[Martin 2010] Martin, P.; Pognonec, P. ERK and cell death: cadmium toxicity, sustained ERK activation and cell death (2010), FEBS J., 277, 39-46.
[Cai 2010] Cai, J.; Crotty, T.M.; Reichert, E.; Carraway, K.L.; Stafforini, D.M.; Topham, M.K. Diacylglycerol kinase (delta) and protein kinase Calpha modulate epidermal growth factor receptor abundance and degradation through ubiquitin-specific protease 8 (2010), J. Biol. Chem., 285, 6952-6959.
[Oyesanya 2010] Oyesanya, R.A.; Greenbaum, S.; Dang, D.; Lee, Z.; Mukherjee, A.; Wu, J.; Dent, P.; Fang, X. Differential requirement of the epidermal growth factor receptor for G protein-mediated activation of transcription factors by lysophosphatidic acid (2010), Mol. Cancer, 9, 8-8.
[Bruns 2010] Bruns, A.F.; Herbert, S.P.; Odell, A.F.; Jopling, H.M.; Hooper, N.M.; Zachary, I.C.; Walker, J.H.; Ponnambalam, S. Ligand-stimulated VEGFR2 signaling is regulated by co-ordinated trafficking and proteolysis (2010), Traffic, 11, 161-174.
[Toita 2012] Toita, R.; Mori, T.; Naritomi, Y.; Kang, J.H.; Shiosaki, S.; Niidome, T.; Katayama, Y. Fluorometric detection of protein kinase Calpha activity based on phosphorylation-induced dissociation of a polyion complex (2012), Anal. Biochem., 424, 130-136.
[Raveh-Amit 2011] Raveh-Amit, H.; Hai, N.; Rotem-Dai, N.; Shahaf, G.; Gopas, J.; Livneh, E. Protein kinase Ceta activates NF-kappaB in response to camptothecin-induced DNA damage (2011), Biochem. Biophys. Res. Commun., 412, 313-317.
[Dumont 2012] Dumont, O.; Mylroie, H.; Bauer, A.; Calay, D.; Sperone, A.; Thornton, C.; Hamdulay, S.S.; Ali, N.; Boyle, J.J.; Choo, J.R.; Samarel, A.M.; Haskard, D.O.; Randi, A.M.; Evans, P.C.; Mason, J.C. Protein kinase Cepsilon activity induces anti-inflammatory and anti-apoptotic genes via an ERK1/2- and NF-kappaB-dependent pathway to enhance vascular protection (2012), Biochem. J., 447, 193-204.
[Vijayakumar 2012] Vijayakumar, B.; Velmurugan, D. Designing of Protein Kinase C beta-II Inhibitors against Diabetic complications: Structure Based Drug Design, Induced Fit docking and analysis of active site conformational changes (2012), Bioinformation, 8, 568-573.
[Pavarotti 2012] Pavarotti, M.; Capmany, A.; Vitale, N.; Colombo, M.I.; Damiani, M.T. Rab11 is phosphorylated by classical and novel protein kinase C isoenzymes upon sustained phorbol ester activation (2012), Biol. Cell, 104, 102-115.
[Li 2011] Li, H.; Hong, Y.; Nukui, S.; Lou, J.; Johnson, S.; Scales, S.; Botrous, I.; Tompkins, E.; Yin, C.; Zhou, R.; He, M.; Jensen, J.; Bouzida, D.; Alton, G.; Lafontaine, J.; Grant, S. Identification of novel pyrrolopyrazoles as protein kinase C beta II inhibitors (2011), Bioorg. Med. Chem. Lett., 21, 584-587.
[van Eis 2011] van Eis, M.J.; Evenou, J.P.; Floersheim, P.; Gaul, C.; Cowan-Jacob, S.W.; Monovich, L.; Rummel, G.; Schuler, W.; Stark, W.; Strauss, A.; von Matt, A.; Vangrevelinghe, E.; Wagner, J.; Soldermann, N. 2,6-Naphthyridines as potent and selective inhibitors of the novel protein kinase C isozymes (2011), Bioorg. Med. Chem. Lett., 21, 7367-7372.
[Titchenell 2013] Titchenell, P.M.; Hollis Showalter, H.D.; Pons, J.F.; Barber, A.J.; Jin, Y.; Antonetti, D.A. Synthesis and structure-activity relationships of 2-amino-3-carboxy-4-phenylthiophenes as novel atypical protein kinase C inhibitors (2013), Bioorg. Med. Chem. Lett., 23, 3034-3038.
[Liu 2012] Liu, Y.; Song, R.; Gao, Y.; Li, Y.; Wang, S.; Liu, H.Y.; Wang, Y.; Hu, Y.H.; Shu, H.B. Protein kinase C-delta negatively regulates T cell receptor-induced NF-?B activation by inhibiting the assembly of CARMA1 signalosome (2012), J. Biol. Chem., 287, 20081-20087.
[Lee 2011] Lee, A. The role of atypical protein kinase C in CSF-1-dependent Erk activation and proliferation in myeloid progenitors and macrophages (2011), PLoS ONE, 6, e25580.
[Lopez-Sanchez 2013] Lopez-Sanchez, I.; Garcia-Marcos, M.; Mittal, Y.; Aznar, N.; Farquhar, M.G.; Ghosh, P. Protein kinase C-theta (PKCtheta) phosphorylates and inhibits the guanine exchange factor, GIV/Girdin (2013), Proc. Natl. Acad. Sci. USA, 110, 5510-5515.
[Van Wandelen 2013] Van Wandelen, L.; Van Ameijde, J.; Ismail-Ali, A.; Van Ufford, H.; Vijftigschild, L.; Beekman, J.; Martin, N.; Ruijtenbeek, R.; Liskamp, R. Cell-penetrating bisubstrate-based protein kinase C inhibitors (2013), ACS Chem. Biol., 8, 1479-1487.
[Meng 2016] Meng, Z.; Bischof, J.; Ianes, C.; Henne-Bruns, D.; Xu, P.; Knippschild, U. CK1delta kinase activity is modulated by protein kinase C alpha (PKCalpha)-mediated site-specific phosphorylation (2016), Amino Acids, 48, 1185-1197.
[Lee 2016] Lee, Y.H.; Park, J.W.; Bae, Y.S. Regulation of protein kinase CK2 catalytic activity by protein kinase C and phospholipase D2 (2016), Biochimie, 121, 131-139.
[Pavlovic 2014] Pavlovic, Z.; Zhu, L.; Pereira, L.; Singh, R.; Cornel, R.; Bakovic, M. Isoform-specific and protein kinase C-mediated regulation of CTP:phosphoethanolamine cytidylyltransferase phosphorylation (2014), J. Biol. Chem., 289, 9053-9064.
[Sommese 2016] Sommese, R.; Sivaramakrishnan, S. Substrate affinity differentially influences protein kinase C regulation and inhibitor potency (2016), J. Biol. Chem., 291, 21963-21970.
[Ninsontia 2017] Ninsontia, C.; Phiboonchaiyanan, P.P.; Kiratipaiboon, C.; Chanvorachote, P. Zinc suppresses stem cell properties of lung cancer cells through protein kinase C-mediated beta-catenin degradation (2017), Am. J. Physiol. Cell Physiol., 312, C487-C499 .
[Meng 2019a] Meng, Z.; B hm, T.; Xu, P.; Henne-Bruns, D.; Peifer, C.; Witt, L.; Knippschild, U.; Bischof, J. Kinase activity of casein kinase 1 delta (CK1delta)is modulated by protein kinase C alpha (PKCalpha) by site-specific phosphorylation within the kinase domain of CK1delta (2019), Biochim. Biophys. Acta, 1867, 710-721 .
[Meng 2019b] Meng, Z.; Böhm, T.; Xu, P.; Henne-Bruns, D.; Peifer, C.; Witt, L.; Knippschild, U.; Bischof, J. Kinase activity of casein kinase 1 delta (CK1delta) is modulated by protein kinase Calpha (PKCalpha) by site-specific phosphorylation within the kinase domain of CK1delta (2019), Biochim. Biophys. Acta Proteins Proteom., 1867, 710-721 .
[Katoh 2017] Katoh, T.; Tomata, Y.; Setoh, M.; Sasaki, S.; Takai, T.; Yoshitomi, Y.; Yukawa, T.; Nakagawa, H.; Fukumoto, S.; Tsukamoto, T.; Nakada, Y. Practical application of 3-substituted-2,6-difluoropyridines in drug discovery Facile synthesis of novel protein kinase C theta inhibitors (2017), Bioorg. Med. Chem. Lett., 27, 2497-2501 .
[Holmgren 2016] Holmgren, C.; Cornmark, L.; Lonne, G.K.; Masoumi, K.C.; Larsson, C. Molecular characterization of protein kinase C delta (PKCdelta)-Smac interactions (2016), BMC Biochem., 17, 11 .
[Lee 2017] Lee, S.; Devamani, T.; Song, H.D.; Sandhu, M.; Larsen, A.; Sommese, R.; Jain, A.; Vaidehi, N.; Sivaramakrishnan, S. Distinct structural mechanisms determine substrate affinity and kinase activity of protein kinase Calpha (2017), J. Biol. Chem., 292, 16300-16309 .